# zinc finger protein 42
KEGG ortholog K11516
Symbol: ZFP42, REX1

[Genes in model organisms]
* Homo sapiens (human): ZFP42
